CABP2: pathway-derived functional interactions
Reactome functional interaction network. Organism: Homo sapiens.

CABP2 acts on [activation] CACNA1D, CACNA2D2, CACNB2.
CABP2 is functionally linked, without direction, to [same reaction] CABP1.